MNXR123181: Kdo2-lipid A phosphoethanolamine 7''-transferase

Reaction: alpha-Kdo-(2->4)-alpha-Kdo-(2->6)-lipid IVA (E. coli) + a phosphatidylethanolamine = 7-O-[2-aminoethoxy(hydroxy)phosphoryl]-alpha-Kdo-(2->4)-alpha-Kdo-(2->6)-lipid IVA (E. coli) + a 1,2-diacyl-sn-glycerol
Mass and charge balanced.
Compounds:
- alpha-Kdo-(2->4)-alpha-Kdo-(2->6)-lipid IVA (E. coli) (MNXM1104740; chebi:60365), C84H148N2O37P2, charge -6, SMILES CCCCCCCCCCC[C@@H](O)CC(=O)N[C@H]1[C@H](OC[C@H]2O[C@H](OP(=O)([O-])[O-])[C@H](NC(=O)C[C@H](O)CCCCCCCCCCC)[C@@H](OC(=O)C[C@H](O)CCCCCCCCCCC)[C@@H]2O)O[C@H](CO[C@]2(C(=O)[O-])C[C@@H](O[C@]3(C(=O)[O-])C[C@@H](O)[C@@H](O)[C@@H]([C@H](O)CO)O3)[C@@H](O)[C@@H]([C@H](O)CO)O2)[C@@H](OP(=O)([O-])[O-])[C@@H]1OC(=O)C[C@H](O)CCCCCCCCCCC
- a phosphatidylethanolamine (MNXM734020; metacycM:L-1-PHOSPHATIDYL-ETHANOLAMINE), C7H12NO8P*2, charge 0, SMILES [*]C(=O)OC[C@H](COP(=O)([O-])OCC[NH3+])OC([*])=O
- 7-O-[2-aminoethoxy(hydroxy)phosphoryl]-alpha-Kdo-(2->4)-alpha-Kdo-(2->6)-lipid IVA (E. coli) (MNXM20438; chebi:87107), C86H154N3O40P3, charge -6, SMILES CCCCCCCCCCC[C@@H](O)CC(=O)N[C@H]1[C@H](OC[C@H]2O[C@H](OP(=O)([O-])[O-])[C@H](NC(=O)C[C@H](O)CCCCCCCCCCC)[C@@H](OC(=O)C[C@H](O)CCCCCCCCCCC)[C@@H]2O)O[C@H](CO[C@]2(C(=O)[O-])C[C@@H](O[C@]3(C(=O)[O-])C[C@@H](O)[C@@H](O)[C@@H]([C@@H](CO)OP(=O)([O-])OCC[NH3+])O3)[C@@H](O)[C@@H]([C@H](O)CO)O2)[C@@H](OP(=O)([O-])[O-])[C@@H]1OC(=O)C[C@H](O)CCCCCCCCCCC
- a 1,2-diacyl-sn-glycerol (MNXM738562; metacycM:DIACYLGLYCEROL), C5H6O5*2, charge 0, SMILES [*]C(=O)OC[C@H](CO)OC([*])=O
EC numbers: 2.7.8.42 (Kdo2-lipid A phosphoethanolamine 7''-transferase)

The same reaction in each source database:
- MetaCyc RXN0-4581: a phosphatidylethanolamine + alpha-Kdo-(2->4)-alpha-Kdo-(2->6)-lipid IVA (E. coli) => a 1,2-diacyl-sn-glycerol + 7-O-[2-aminoethoxy(hydroxy)phosphoryl]-alpha-D-Kdo-(2->4)-alpha-D-Kdo-(2->6)-lipid IVA
